LPS lipid A biosynthesis in Staphylococcus saprophyticus subsp. saprophyticus (strain ATCC 15305 / DSM 20229 / NCIMB 8711 / NCTC 7292 / S-41)

Class: Bacterial outer membrane biogenesis

Member: Bifunctional protein GlmU, gene glmU (SSP2257), UniProt Q49V08, EC 2.7.7.23, 2.3.1.157
  alpha-D-glucosamine 1-phosphate + acetyl-CoA = N-acetyl-alpha-D-glucosamine 1-phosphate + CoA + H(+) [RHEA:13725]
  N-acetyl-alpha-D-glucosamine 1-phosphate + UTP + H(+) = UDP-N-acetyl-alpha-D-glucosamine + diphosphate [RHEA:13509]
  Cofactors: Mg(2+)
  Location: Cytoplasm
  Function: Catalyzes the last two sequential reactions in the de novo biosynthetic pathway for UDP-N-acetylglucosamine (UDP-GlcNAc). The C-terminal domain catalyzes the transfer of acetyl group from acetyl coenzyme A to glucosamine-1-phosphate (GlcN-1-P) to produce N-acetylglucosamine-1-phosphate (GlcNAc-1-P), which is converted into UDP-GlcNAc by the transfer of uridine 5-monophosphate (from uridine 5-triphosphate), a reaction catalyzed by the N-terminal domain.
  Evidence for the pathway: by sequence model
